c-di-GMP signalling cascade in biofilm formation (Ecol)
GO-CAM causal activity model. Organism: Escherichia coli K-12.
Gene products: CsgD, DgcE, DgcM, MlrA, PdeH, PdeR

Steps, upstream to downstream:
1. diguanylate cyclase activity, enabled by DgcE [experimental: PMID 20303158]
   output: c-di-GMP [PMID 20303158, PMID 23708798]
   part of: regulation of single-species biofilm formation on inanimate substrate [PMID 18765794]
2. transcription coactivator activity, enabled by DgcM [direct assay: PMID 23708798]
   part of: positive regulation of single-species biofilm formation on inanimate substrate [PMID 19332833]
   directly positively regulates (+) step 4 (MlrA DNA-binding transcription factor activity) [direct assay: PMID 23708798]
3. transcription corepressor activity, enabled by PdeR [direct assay: PMID 23708798]
   part of: negative regulation of DNA-templated transcription [PMID 23708798]
   small-molecule inhibitor (-): c-di-GMP
   directly negatively regulates (-) step 4 (MlrA DNA-binding transcription factor activity) [direct assay: PMID 23708798]
4. DNA-binding transcription factor activity, enabled by MlrA [direct assay: PMID 20874755]
   input: CsgD [PMID 23708798]
   part of: regulation of DNA-templated transcription [GO_REF:0000002]
   indirectly positively regulates (+) step 5 (CsgD DNA-binding transcription activator activity) [direct assay, mutant phenotype: PMID 11489123, PMID 20874755]
5. DNA-binding transcription activator activity, enabled by CsgD [physical interaction: PMID 21421764]
   part of: regulation of single-species biofilm formation [PMID 14523117]
6. guanylate cyclase inhibitor activity, enabled by PdeR [direct assay: PMID 23708798]
   part of: cGMP biosynthetic process [PMID 23708798]
   directly negatively regulates (-) step 7 (DgcM diguanylate cyclase activity) [direct assay: PMID 23708798]
7. diguanylate cyclase activity, enabled by DgcM [direct assay: PMID 17010156]
   output: c-di-GMP [PMID 17010156]
   part of: positive regulation of single-species biofilm formation on inanimate substrate [PMID 19332833]
8. cyclic-guanylate-specific phosphodiesterase activity, enabled by PdeH [direct assay: PMID 18765794]
   c-di-GMP => pGpG(3-) [PMID 18765794, PMID 23708798]
   part of: regulation of single-species biofilm formation [GO_REF:0000033]
9. cyclic-guanylate-specific phosphodiesterase activity, enabled by PdeR [direct assay: PMID 17010156]
   c-di-GMP => pGpG(3-) [PMID 23708798]
   part of: post-transcriptional regulation of gene expression [PMID 11260472]